Participants:
- (E)-[(4Z)-undecenyl]tyrazolone: CHEBI:747676; formula C21H27NO3, charge 0
- (Z)-[(4Z)-undecenyl]tyrazolone: CHEBI:747677; formula C21H27NO3, charge 0
Status: approved, chemically balanced.

Literature: PMID:37328106, PMID:34099916

These participants make up RHEA:89007: (E)-[(4Z)-undecenyl]tyrazolone = (Z)-[(4Z)-undecenyl]tyrazolone
Comment: This reaction can occur spontaneously.
Specific form of: an (E)-alkyltyrazolone = an (Z)-alkyltyrazolone (RHEA:88375)
